PPP1R3B (protein phosphatase 1, regulatory (inhibitor) subunit 3B)
Signalling relations curated in SPIKE. Organism: Homo sapiens.

- Interacts with: PPP1CA (Y2H) [PMID 15231748]; HOMER3 (Y2H) [PMID 17446270]